# Arp2/3 protein complex

Organism: Homo sapiens

## Subunits
Actin-related protein 2 (ACTR2, UniProt P61160). Functions as ATP-binding component of the Arp2/3 complex which is involved in regulation of actin polymerization and together with an activating nucleation-promoting factor (NPF) mediates the formation of branched actin networks. Seems to contact the pointed end of the daughter actin filament.
Actin-related protein 3 (ACTR3, UniProt P61158). Functions as ATP-binding component of the Arp2/3 complex which is involved in regulation of actin polymerization and together with an activating nucleation-promoting factor (NPF) mediates the formation of branched actin networks. Seems to contact the pointed end of the daughter actin filament. Plays a role in ciliogenesis.
Actin-related protein 2/3 complex subunit 1B (ARPC1B, UniProt O15143). Functions as component of the Arp2/3 complex which is involved in regulation of actin polymerization and together with an activating nucleation-promoting factor (NPF) mediates the formation of branched actin networks.
Actin-related protein 2/3 complex subunit 2 (ARPC2, UniProt O15144). Functions as actin-binding component of the Arp2/3 complex which is involved in regulation of actin polymerization and together with an activating nucleation-promoting factor (NPF) mediates the formation of branched actin networks. Seems to contact the mother actin filament.
Actin-related protein 2/3 complex subunit 3 (ARPC3, UniProt O15145). Functions as component of the Arp2/3 complex which is involved in regulation of actin polymerization and together with an activating nucleation-promoting factor (NPF) mediates the formation of branched actin networks.
Actin-related protein 2/3 complex subunit 4 (ARPC4, UniProt P59998). Functions as actin-binding component of the Arp2/3 complex which is involved in regulation of actin polymerization and together with an activating nucleation-promoting factor (NPF) mediates the formation of branched actin networks. Seems to contact the mother actin filament.
Actin-related protein 2/3 complex subunit 5 (ARPC5, UniProt O15511). Functions as component of the Arp2/3 complex which is involved in regulation of actin polymerization and together with an activating nucleation-promoting factor (NPF) mediates the formation of branched actin networks.